MNXR186844: deoxycholate:Na+ antiport

Reaction: Na(+) [side 1] + deoxycholate [side 2] = Na(+) [side 2] + deoxycholate [side 1]
Mass and charge balanced. Transport between compartments.
Compounds:
- Na(+) (MNXM27; chebi:29101), Na, charge 1, SMILES [Na+]
- deoxycholate (MNXM738432; chebi:23614), C24H39O4, charge -1, SMILES C[C@H](CCC(=O)[O-])[C@H]1CC[C@H]2[C@@H]3CC[C@@H]4C[C@H](O)CC[C@]4(C)[C@H]3C[C@H](O)[C@]12C

The same reaction in each source database:
- MetaCyc TRANS-RXN-349 (deoxycholate:Na+ antiport): deoxycholate [inside] + Na+ [outside] <=> deoxycholate [outside] + Na+ [inside]
- ModelSEED rxn46380 (deoxycholate:Na+ antiport): Na+ [outside] + Deoxycholate [inside] = Na+ [inside] + Deoxycholate [outside]
